Organism: Homo sapiens

Steps (the source gives no order; links and order are inferred where one step's product is used by another):

Reaction 1: Complex assembly
SMAD2/SMAD2/SMAD4 {active, form 3} [nucleus] + FOXH1 -> SMAD2/SMAD2/SMAD4/FOXH1 {active} [nucleus]
Where:
  SMAD2/SMAD2/SMAD4 {active, form 3} = complex of SMAD4, 2 SMAD2 {N-acetylated L-lysine at 19, N-acetylated L-lysine at 20, O-phospho-L-serine at 465, O-phospho-L-serine at 467}
  SMAD2/SMAD2/SMAD4/FOXH1 {active} = complex of SMAD4, FOXH1, 2 SMAD2 {N-acetylated L-lysine at 19, N-acetylated L-lysine at 20, O-phospho-L-serine at 465, O-phospho-L-serine at 467}
PMID: 9702198, 9702197
Followed by: step 2, step 4, step 5

Reaction 2: Complex assembly
NKX2-5 + SMAD2/SMAD2/SMAD4/FOXH1 {active} [nucleus] -> SMAD2/SMAD2/SMAD4/FOXH1/NKX2-5 {active} [nucleus]
Where:
  SMAD2/SMAD2/SMAD4/FOXH1/NKX2-5 {active} = complex of SMAD4, NKX2-5, FOXH1, 2 SMAD2 {N-acetylated L-lysine at 19, N-acetylated L-lysine at 20, O-phospho-L-serine at 465, O-phospho-L-serine at 467}
PMID: 15363409
Followed by: step 3

Reaction 3: Gene expression
Product: MEF2C
Location: nucleus
Activated by: SMAD2/SMAD2/SMAD4/FOXH1/NKX2-5 {active}
PMID: 15363409
Followed by: heart looping

Reaction 4: Gene expression
Product: GSC
Activated by: SMAD2/SMAD2/SMAD4/FOXH1 {active} [nucleus]
Inhibitors (-): SMAD3/SMAD4 {active} [nucleus]
Where:
  SMAD3/SMAD4 {active} = complex of Smad3 {O-phospho-L-serine at 423, O-phospho-L-serine at 425}, SMAD4
PMID: 9702197

Reaction 5: Complex assembly
SMIF (DCP1A) + SMAD2/SMAD2/SMAD4/FOXH1 {active} [nucleus] -> SMAD2/SMAD2/SMAD4/FOXH1/SMIF {active} [nucleus]
Catalyst: p300 (EP300)
Where:
  SMAD2/SMAD2/SMAD4/FOXH1/SMIF {active} = complex of SMAD4, FOXH1, 2 SMAD2 {N-acetylated L-lysine at 19, N-acetylated L-lysine at 20, O-phospho-L-serine at 465, O-phospho-L-serine at 467}, SMIF (DCP1A)
PMID: 11836524

Reaction 6: Complex assembly
Max + SMAD3/SMAD4 {active} [nucleus] -> SMAD3/SMAD4/Max {active} [nucleus]
Where:
  SMAD3/SMAD4/Max {active} = complex of Smad3 {O-phospho-L-serine at 423, O-phospho-L-serine at 425}, SMAD4, Max
PMID: 12551947
Followed by: step 11

Reaction 7: Complex assembly
SP1 + SMAD2-3/SMAD4 {active} [nucleus] -> SMAD2-3/SMAD4/SP1 {active} [nucleus]
Where:
  SMAD2-3/SMAD4 {active} = complex of SMAD2-3-active {active}, SMAD4
  SMAD2-3-active {active} = any of SMAD2 {O-phospho-L-serine at 465, O-phospho-L-serine at 467}, Smad3 {O-phospho-L-serine at 423, O-phospho-L-serine at 425}
  SMAD2-3/SMAD4/SP1 {active} = complex of SMAD2-3-active {active}, SMAD4, SP1
PMID: 11013220
Followed by: step 8, step 9

Reaction 8: Complex assembly
SMAD2-3/SMAD4/SP1 {active} [nucleus] + MIZ-1 (ZBTB17) -> SMAD2-3/SMAD4/SP1/MIZ-1 {active} [nucleus]
Where:
  SMAD2-3/SMAD4/SP1/MIZ-1 {active} = complex of MIZ-1 (ZBTB17), SMAD2-3-active {active}, SMAD4, SP1
PMID: 11283614
Followed by: step 37

Reaction 9: Gene expression
Product: Smad7
Activated by: JUN/FOS {active, form 2} [nucleus] | SMAD2-3/SMAD4/SP1 {active} [nucleus]
Where:
  JUN/FOS {active, form 2} = complex of Jun, Fos
PMID: 10843994
Followed by: step 13

Reaction 10: Complex assembly
TFE3 + SMAD3/SMAD4 {active} [nucleus] -> SMAD3/SMAD4/TFE3 {active} [nucleus]
Where:
  SMAD3/SMAD4/TFE3 {active} = complex of TFE3, Smad3 {O-phospho-L-serine at 423, O-phospho-L-serine at 425}, SMAD4
PMID: 12551947, 10557285
Followed by: step 11, step 12, step 14

Reaction 11: Gene expression
Product: PAI-1 (SERPINE1)
Activated by: SMAD3/SMAD4/TFE3 {active} [nucleus]
Inhibitors (-): SMAD3/SMAD4/Max {active} [nucleus]
PMID: 12551947, 10557285, 9606191
Followed by: endothelial cell migration

Reaction 12: Gene expression
Product: Smad7
Activated by: SMAD3/SMAD4/TFE3 {active} [nucleus]
PMID: 10973944
Followed by: step 13

Reaction 13
Inputs: Smad7

Reaction 14: Gene expression
Product: Laminin gamma1 (LAMC1)
Activated by: SMAD3/SMAD4/TFE3 {active} [nucleus]
PMID: 11801598

Reaction 15: Complex assembly
FOXO1-3a-4 {active} [nucleus] + SMAD2-3/SMAD4 {active} [nucleus] + FOXG1 -> SMAD2-3/SMAD4/FOXO1-3a-4/FOXG1 {active} [nucleus] + SMAD2-3/SMAD4/FOXO1-3a-4 {active, form 2} [nucleus]
Where:
  FOXO1-3a-4 {active} = any of FOXO3a, FOXO4, FOXO1
  SMAD2-3/SMAD4/FOXO1-3a-4/FOXG1 {active} = complex of SMAD2-3-active {active}, SMAD4, FOXG1, FOXO1-3a-4 {active}
  SMAD2-3/SMAD4/FOXO1-3a-4 {active, form 2} = complex of SMAD2-3-active {active}, SMAD4, FOXO1-3a-4 {active}
PMID: 15084259
Followed by: step 18, step 16

Reaction 16: Complex assembly
SMAD2-3/SMAD4/FOXO1-3a-4 {active, form 2} [nucleus] + CEBPB -> SMAD2-3/SMAD4/FOXO1-3a-4/CEBPB {active} [nucleus]
Where:
  SMAD2-3/SMAD4/FOXO1-3a-4/CEBPB {active} = complex of SMAD2-3-active {active}, SMAD4, CEBPB, FOXO1-3a-4 {active}
PMID: 16959612
Followed by: step 17

Reaction 17: Gene expression
Product: p15INK4b (CDKN2B)
Activated by: SMAD2-3/SMAD4/FOXO1-3a-4/CEBPB {active} [nucleus]
PMID: 16959612

Reaction 18: Gene expression
Product: p21CIP1 (CDKN1A)
Activated by: SMAD2-3/SMAD4/FOXO1-3a-4 {active, form 1} [nucleus]
Inhibitors (-): SMAD2-3/SMAD4/FOXO1-3a-4/FOXG1 {active} [nucleus]
Where:
  SMAD2-3/SMAD4/FOXO1-3a-4 {active, form 1} = complex of FOXO1-3a-4, SMAD2-3-active {active}, SMAD4
  FOXO1-3a-4 = any of FOXO3a, FOXO4, FOXO1
PMID: 15084259

Reaction 19: Complex assembly
SMAD3/SMAD4 {active} [nucleus] + GR (NR3C1) -> SMAD3/SMAD4/GR {active} [nucleus]
Where:
  SMAD3/SMAD4/GR {active} = complex of GR (NR3C1), Smad3 {O-phospho-L-serine at 423, O-phospho-L-serine at 425}, SMAD4
PMID: 10518526
Followed by: step 20

Reaction 20: Gene expression
Product: PAI-1 (SERPINE1)
Activated by: SMAD3/SMAD4 {active} [nucleus]
Inhibitors (-): SMAD3/SMAD4/GR {active} [nucleus]
PMID: 10518526
Followed by: endothelial cell migration

Reaction 21: Complex assembly
SMAD3/SMAD4 {active} [nucleus] + GATA3 -> SMAD3/SMAD4/GATA3 {active} [nucleus]
Where:
  SMAD3/SMAD4/GATA3 {active} = complex of Smad3 {O-phospho-L-serine at 423, O-phospho-L-serine at 425}, GATA3, SMAD4
PMID: 11790301
Followed by: step 22, step 23

Reaction 22: Gene expression
Product: IL5
Activated by: SMAD3/SMAD4/GATA3 {active} [nucleus]
PMID: 11790301

Reaction 23: Gene expression
Product: IL10
Activated by: SMAD3/SMAD4/GATA3 {active} [nucleus]
PMID: 11790301

Reaction 24: Complex assembly
JUN/FOS {active, form 2} + SMAD3/SMAD4 {active} -> SMAD3/SMAD4/JUN/FOS {active}
Location: nucleus
Where:
  SMAD3/SMAD4/JUN/FOS {active} = complex of Smad3 {O-phospho-L-serine at 423, O-phospho-L-serine at 425}, SMAD4, Jun, Fos
PMID: 9732876
Followed by: step 25

Reaction 25: Gene expression
Product: Jun
Location: nucleus
Activated by: SMAD3/SMAD4/JUN/FOS {active}
PMID: 10022869, 12374795

Reaction 26: Complex assembly
SP1 + SMAD3/SMAD4 {active} [nucleus] -> SMAD3/SMAD4/SP1 {active} [nucleus]
Where:
  SMAD3/SMAD4/SP1 {active} = complex of Smad3 {O-phospho-L-serine at 423, O-phospho-L-serine at 425}, SMAD4, SP1
PMID: 10878024
Followed by: step 39, step 28

Reaction 27: Complex assembly
SP1 + SMAD3/SMAD4 {active} [nucleus] -> SMAD3/SMAD4/SP1 {active} [nucleus]
PMID: 10964912
Followed by: step 39, step 28

Reaction 28: Gene expression
Product: p21CIP1 (CDKN1A)
Activated by: SMAD3/SMAD4/SP1 {active} [nucleus]
PMID: 10878024, 9618481

Reaction 29: Complex assembly
SMAD3/SMAD4 {active} [nucleus] + IRF7 -> SMAD3/SMAD4/IRF7 {active} [nucleus]
Where:
  SMAD3/SMAD4/IRF7 {active} = complex of Smad3 {O-phospho-L-serine at 423, O-phospho-L-serine at 425}, SMAD4, IRF7
PMID: 14729983
Followed by: step 30

Reaction 30: Gene expression
Product: IFNB (IFNB1)
Activated by: SMAD3/SMAD4/IRF7 {active} [nucleus]
PMID: 14729983

Reaction 31: Complex assembly
RUNX1-3/PEBPB2 + SMAD3/SMAD4 {active} [nucleus] -> SMAD3/SMAD4/RUNX1-3/PEBPB2 {active} [nucleus]
Where:
  RUNX1-3/PEBPB2 = complex of PEBPB2 (CBFB), RUNX1-3
  RUNX1-3 = any of RUNX3, RUNX1
  SMAD3/SMAD4/RUNX1-3/PEBPB2 {active} = complex of PEBPB2 (CBFB), Smad3 {O-phospho-L-serine at 423, O-phospho-L-serine at 425}, SMAD4, RUNX1-3
PMID: 10652350, 10531362
Followed by: step 32

Reaction 32: Gene expression
Product: IgA1 (IGHA1)
Activated by: CREB1 {active} [nucleus] | SMAD3/SMAD4/RUNX1-3/PEBPB2 {active} [nucleus]
PMID: 10748032, 10652350, 10531362

Reaction 33: Complex assembly
SMAD3/SMAD4 {active} [nucleus] + MEF2C/TIF2 -> TIF2 (NCOA2) + SMAD3/SMAD4/MEF2C [nucleus]
Where:
  MEF2C/TIF2 = complex of TIF2 (NCOA2), MEF2C
  SMAD3/SMAD4/MEF2C = complex of Smad3 {O-phospho-L-serine at 423, O-phospho-L-serine at 425}, SMAD4, MEF2C
PMID: 15044954
Followed by: muscle cell differentiation

Reaction 34: Complex assembly
RUNX2 + SMAD3/SMAD4 {active} [nucleus] -> SMAD3/SMAD4/RUNX2 {active} [nucleus]
Where:
  SMAD3/SMAD4/RUNX2 {active} = complex of RUNX2, Smad3 {O-phospho-L-serine at 423, O-phospho-L-serine at 425}, SMAD4
PMID: 11331591
Followed by: mesenchymal cell differentiation

Reaction 35: Complex assembly
MYOD/TCF3 + SMAD3/SMAD4 {active} [nucleus] -> TCF3 + SMAD3/SMAD4/MYOD [nucleus]
Where:
  MYOD/TCF3 = complex of TCF3, MYOD (MYOD1)
  SMAD3/SMAD4/MYOD = complex of Smad3 {O-phospho-L-serine at 423, O-phospho-L-serine at 425}, SMAD4, MYOD (MYOD1)
PMID: 11711431
Followed by: muscle cell differentiation

Reaction 36
SMAD3/SMAD4 {active} -> SMAD3/SMAD4 {inactive}
Location: nucleus
Catalyst: CDK2-4
Where:
  SMAD3/SMAD4 {inactive} = complex of SMAD4, Smad3 {O-phospho-L-threonine at 8, O-phospho-L-threonine at 179, O-phospho-L-serine at 213, O-phospho-L-serine at 423, O-phospho-L-serine at 425}
  CDK2-4 = any of CDK2, CDK4
PMID: 15241418
Followed by: step 37

Reaction 37: Gene expression
Product: p15INK4b (CDKN2B)
Activated by: SMAD2-3/SMAD4/SP1/MIZ-1 {active} [nucleus]
Inhibitors (-): MYC/MIZ-1 | SMAD3/SMAD4 {inactive} [nucleus]
Where:
  MYC/MIZ-1 = complex of MIZ-1 (ZBTB17), MYC
PMID: 11013220, 15241418, 11283614

Reaction 38: Complex assembly
ER alpha (ESR1) + SMAD3/SMAD4 {active} [nucleus] -> SMAD3/SMAD4/ER alpha {active} [nucleus]
Where:
  SMAD3/SMAD4/ER alpha {active} = complex of Smad3 {O-phospho-L-serine at 423, O-phospho-L-serine at 425}, SMAD4, ER alpha (ESR1)
PMID: 11555647
Followed by: step 39

Reaction 39: Gene expression
Product: COL1A2
Activated by: SMAD3/SMAD4/SP1 {active} [nucleus]
Inhibitors (-): SMAD3/SMAD4/ER alpha {active} [nucleus]
PMID: 11114293, 11555647

Reaction 40: Transport with reaction
FOXO1-3a-4 {active} [nucleus] -> FOXO1-3a-4 {inactive} [cytoplasm]
Catalyst: Akt1 {active, O-phospho-L-threonine at 308, O-phospho-L-serine at 473}
Where:
  FOXO1-3a-4 {inactive} = any of FOXO3a, FOXO4, FOXO1
PMID: 15084259

Reaction 41: Complex assembly
VDR {active} + SMAD3/SMAD4 {active} [nucleus] -> SMAD3/SMAD4/VDR {active} [nucleus]
Catalyst: Cbp/p300/Src-1 [nucleus]
Where:
  SMAD3/SMAD4/VDR {active} = complex of Smad3 {O-phospho-L-serine at 423, O-phospho-L-serine at 425}, SMAD4, VDR {active}
  Cbp/p300/Src-1 = complex of Cbp/p300, Src-1 (NCOA1)
  Cbp/p300 = any of p300 (EP300), CBP (CREBBP)
PMID: 15688032, 10037600

Reaction 42: Complex assembly
ARC105 (MED15) + SMAD2-3/SMAD4 {active} [nucleus] -> SMAD2-3/SMAD4/ARC105 {active} [nucleus]
Where:
  SMAD2-3/SMAD4/ARC105 {active} = complex of ARC105 (MED15), SMAD2-3-active {active}, SMAD4
PMID: 12167862

Reaction 43: Gene expression
Product: beta5 Integrin (ITGB5)
Activated by: SMAD3/SMAD4/SP1-3 {active} [nucleus]
Where:
  SMAD3/SMAD4/SP1-3 {active} = complex of Smad3 {O-phospho-L-serine at 423, O-phospho-L-serine at 425}, SMAD4, SP1-3
  SP1-3 = any of SP3, SP1
PMID: 10964912

Reaction 44
SMAD3/SMAD4 {active} -> SMAD3/SMAD4 {active}
Location: nucleus
Catalyst: Cbp/p300/PIAS3
Inhibitors (-): PIASy/HDAC complex
Where:
  Cbp/p300/PIAS3 = complex of PIAS3, Cbp/p300
  PIASy/HDAC complex = complex of PIASy (PIAS4), HDAC complex
PMID: 14691252, 12904571

Reaction 45
SMAD2/SMAD2/SMAD4 {active, form 2} -> SMAD2/SMAD2/SMAD4 {active, form 3}
Location: nucleus
Catalyst: Cbp/p300/MSG1
Inhibitors (-): TGIF/SIN3/HDAC complex/CtBP
Where:
  SMAD2/SMAD2/SMAD4 {active, form 2} = complex of SMAD4, 2 SMAD2 {O-phospho-L-serine at 465, O-phospho-L-serine at 467}
  Cbp/p300/MSG1 = complex of Cbp/p300, MSG1 (CITED1)
  TGIF/SIN3/HDAC complex/CtBP = complex of HDAC1, SAP30, SIN3b, TGIF (TGIF1), RBBP4, SIN3a, SAP18, HDAC2, RBBP7, CtBP (CTBP1)
PMID: 9722503, 10722728, 17074756, 10199400, 9707553, 17478422, 11571228, 10995736

Reaction 46: Complex assembly
HNF4 (HNF4A) + SMAD3/SMAD4 {active} [nucleus] -> SMAD3/SMAD4/HNF4 {active} [nucleus]
Where:
  SMAD3/SMAD4/HNF4 {active} = complex of HNF4 (HNF4A), Smad3 {O-phospho-L-serine at 423, O-phospho-L-serine at 425}, SMAD4
PMID: 12631740

Reaction 47
SMAD3/SMAD4 {active} -> SMAD3/SMAD4 {active}
Location: nucleus
Catalyst: GCN5 (KAT2A)
PMID: 15009097

Reaction 48
SMAD3/SMAD4 {active} -> SMAD3/SMAD4 {active}
Location: nucleus
Catalyst: PCAF (KAT2B) | Cbp/p300
PMID: 11058129

Reaction 49
SMAD2/SMAD2/SMAD4 {active, form 2} -> SMAD2/SMAD2/SMAD4 {active, form 3}
Location: nucleus
Catalyst: Cbp/p300/MSG1
Inhibitors (-): MSG1/HSC70
Where:
  MSG1/HSC70 = complex of HSC70 (HSPA8), MSG1 (CITED1)
PMID: 9722503, 10722728, 17074756, 9707553, 17478422

Reaction 50: Complex assembly
SnoN/SIN3/HDAC complex/NCoR1 + SMAD2/SMAD2/SMAD4 {active, form 2} [nucleus] -> SMAD2/SMAD2/SMAD4/SnoN/SIN3/HDAC complex/NCoR1 {inactive} [nucleus]
Where:
  SnoN/SIN3/HDAC complex/NCoR1 = complex of HDAC1, NCOR1, SAP30, SIN3b, SnoN (SKIL), RBBP4, SIN3a, SAP18, HDAC2, RBBP7
  SMAD2/SMAD2/SMAD4/SnoN/SIN3/HDAC complex/NCoR1 {inactive} = complex of HDAC1, NCOR1, SAP30, SIN3b, SnoN (SKIL), SMAD4, RBBP4, SAP18, SIN3a, HDAC2, RBBP7, 2 SMAD2 {O-phospho-L-serine at 465, O-phospho-L-serine at 467}
PMID: 10531062

Reaction 51
SMAD3/SMAD4 {active} -> SMAD3/SMAD4 {active}
Location: nucleus
Catalyst: Cbp/p300/MSG1
Inhibitors (-): MSG1/HSC70
PMID: 9722503, 9679060, 10722728, 17074756, 9707553, 9679056, 17478422

Reaction 52
SMAD3/SMAD4 {active} -> SMAD3/SMAD4 {active}
Location: nucleus
Catalyst: Cbp/p300/MSG1
Inhibitors (-): SKI/SIN3/HDAC complex/NCoR1
Where:
  SKI/SIN3/HDAC complex/NCoR1 = complex of HDAC1, SKI, NCOR1, SAP30, SIN3b, RBBP4, SIN3a, SAP18, HDAC2, RBBP7
PMID: 9679060, 10887155, 17074756, 9707553, 9679056, 17478422, 10575014, 10485843, 9722503, 10722728

Reaction 53
SMAD2/SMAD2/SMAD4 {active, form 2} -> SMAD2/SMAD2/SMAD4 {active, form 1}
Location: nucleus
Catalyst: PCAF (KAT2B)
Where:
  SMAD2/SMAD2/SMAD4 {active, form 1} = complex of 2 SMAD2 {N-acetylated L-lysine at 19, O-phospho-L-serine at 465, O-phospho-L-serine at 467}, SMAD4
PMID: 17074756, 11058129

Reaction 54
SMAD2/SMAD2/SMAD4 {active, form 2} -> SMAD2/SMAD2/SMAD4 {active, form 3}
Location: nucleus
Catalyst: Cbp/p300/MSG1
Inhibitors (-): SKI/SIN3/HDAC complex/NCoR1
PMID: 9722503, 10722728, 17074756, 9707553, 17478422, 10575014, 10485843

Reaction 55
SMAD2/SMAD2/SMAD4 {active, form 2} -> SMAD2/SMAD2/SMAD4 {active, form 3}
Location: nucleus
Catalyst: Cbp/p300/PIAS3
PMID: 14691252

Reaction 56: Complex assembly
TGIF2/HDAC complex + SMAD3/SMAD4 {active} [nucleus] -> TGIF2/HDAC complex/SMAD3/SMAD4 {inactive}
Where:
  TGIF2/HDAC complex = complex of HDAC complex, TGIF2 {O-phospho-L-threonine}
  TGIF2/HDAC complex/SMAD3/SMAD4 {inactive} = complex of Smad3 {O-phospho-L-serine at 423, O-phospho-L-serine at 425}, SMAD4, HDAC complex, TGIF2 {O-phospho-L-threonine}
PMID: 11427533

Reaction 57: Complex assembly
DLX1 + SMAD3/SMAD4 {active} [nucleus] -> SMAD3/SMAD4/DLX1 {inactive} [nucleus]
Where:
  SMAD3/SMAD4/DLX1 {inactive} = complex of DLX1, Smad3 {O-phospho-L-serine at 423, O-phospho-L-serine at 425}, SMAD4
PMID: 14671321

Reaction 58
SMAD2/SMAD2/SMAD4 {active, form 2} -> SMAD2/SMAD2/SMAD4 {active, form 3}
Location: nucleus
Catalyst: Cbp/p300/MSG1
Inhibitors (-): Cbp/p300/SNIP1
Where:
  Cbp/p300/SNIP1 = complex of Cbp/p300, SNIP1
PMID: 9722503, 10887155, 10722728, 17074756, 9707553, 17478422

Reaction 59
SMAD3/SMAD4 {active} -> SMAD3/SMAD4 {active}
Location: nucleus
Catalyst: Cbp/p300/MSG1
Inhibitors (-): Cbp/p300/SNIP1
PMID: 9679060, 10887155, 17074756, 9707553, 9679056, 17478422, 9722503, 10722728

Reaction 60: Complex assembly
ATF2 {active, O-phospho-L-threonine at 69, O-phospho-L-threonine at 71} + SMAD3/SMAD4 {active} [nucleus] -> SMAD3/SMAD4/ATF2 {active} [nucleus]
Where:
  SMAD3/SMAD4/ATF2 {active} = complex of Smad3 {O-phospho-L-serine at 423, O-phospho-L-serine at 425}, SMAD4, ATF2 {O-phospho-L-threonine at 69, O-phospho-L-threonine at 71}
PMID: 10085140

Reaction 61: Complex assembly
AR + SMAD3/SMAD4 {active} [nucleus] -> SMAD3/SMAD4/AR [nucleus]
Where:
  SMAD3/SMAD4/AR = complex of Smad3 {O-phospho-L-serine at 423, O-phospho-L-serine at 425}, SMAD4, AR
PMID: 11707452, 12226080

Participating genes (82): AKT1, AR, ATF2, ATF3, CBFB, CDK2, CDK4, CDKN1A, CDKN2B, CEBPB, CITED1, COL1A2, CREB1, CREBBP, CTBP1, DCP1A, DLX1, E2F4, E2F5, EP300, ESR1, FOS, FOXG1, FOXH1, FOXO1, FOXO3, FOXO4, GATA3, GSC, HDAC1, HDAC2, HNF4A, HSPA8, IFNB1, IGHA1, IL10, IL5, IRF7, ITGB5, JUN, KAT2A, KAT2B, LAMC1, MAX, MED15, MEF2C, MYC, MYOD1, NCOA1, NCOA2, NCOR1, NKX2-5, NR3C1, PIAS3, PIAS4, RBBP4, RBBP7, RBL1, RUNX1, RUNX2, RUNX3, SAP18, SAP30, SERPINE1, SIN3A, SIN3B, SKI, SKIL, SMAD2, SMAD3, SMAD4, SMAD7, SNIP1, SP1, SP3, TCF3, TFDP1, TFE3, TGIF1, TGIF2, VDR, ZBTB17

Pathway: Regulation of nuclear SMAD2/3 signaling
NCI-Nature Pathway Interaction Database smad2_3nuclearpathway

Outcomes:
- endothelial cell migration: inhibitors (-): PAI-1 (SERPINE1)
- muscle cell differentiation: inhibitors (-): SMAD3/SMAD4/MYOD
- muscle cell differentiation: inhibitors (-): SMAD3/SMAD4/MEF2C
- degradation: activated by: SMAD3/SMAD4 {active}
- negative regulation of cell growth: activated by: SMAD3/E2F4-5/DP1/p107/SMAD4
- negative regulation of cell growth: activated by: SMAD3/SMAD4/ATF3 {active}
- negative regulation of cell growth: activated by: CEBPB
- mesenchymal cell differentiation: inhibitors (-): SMAD3/SMAD4/RUNX2 {active}
- heart looping: activated by: MEF2C